Organism: Arabidopsis thaliana
Source: AraCyc PMN 17

Reaction steps:
1. salicylate + UDP-α-D-glucose => salicylate 2-O-β-D-glucoside + UDP + H+ (EC 2.4.1)
   enzyme: salicylate glucosyltransferase (glucoside-forming), encoded by UGT74F2 (AT2G43820); evidence: PMID 12475971, 18385129, 18248508. Note: UGT74F2 is a glucosyltransferase that acts on benzoate and salicylate [PMID 17085977, 11641410]. It also appears to act on anthranilate [PMID 12475971] and 4-aminobenzoate [PMID 18385129]. A closely related enzyme in Arabidopsis, UGT74F1 seems to possess many over-lapping activities, but, it appears to be expressed at a lower level, and does have some biochemical differences. For instance, while UGT74F2 can catalyze the formation of SGE and SAG in vitro, UGT74F1 only appears to promote the formation of SAG [PMID 18248508]. Transcript levels for UGT74F2 are increased in seedlings exposed to salicylate and abscisic acid, but decreased in responde to gibberellic acid [PMID 12475971]. To date, the subcellular localization and precise biological function of UGT74F2 remain unknown, but, given its ability to act upon several different substrates, it may be involved in multiple biochemical pathways in planta. There is in vivo evidence for its participation in salicylic acid modification based on the reduction of SGE and SAG observed in a ugt74f2 mutant [PMID 18248508].
   enzyme: salicylate glucosyltransferase (glucoside-forming), encoded by UGT74F1 (AT2G43840); evidence: PMID 12475971, 15352060, 18385129, 18248508. Note: UGT74F1 is a glucosyltransferase that acts on benzoate and salicylate [PMID 17085977, 11641410]. It also appears to act on anthranilate [PMID 12475971], quercetin[PMID 15352060], and 4-aminobenzoate [PMID 18385129]. A closely related enzyme in Arabidopsis, UGT74F2 seems to possess many over-lapping activities, but, it appears to be expressed at a higher level, and does have some biochemical differences. For instance, while UGT74F2 can catalyze the formation of SGE and SAG in vitro, UGT74F1 only appears to promote the formation of SAG [PMID 18248508]. There is in vivo evidence for its participation in salicylic acid modification based on the reduction of SAG observed in a ugt74f1 mutant [PMID 18248508]. To date, the subcellular localization and precise biological function of UGT74F1 remain unknown, but, given its ability to act upon several different substrates, it may be involved in multiple biochemical pathways in planta.

Genes (2): UGT74F2, UGT74F1

Pathway name: salicylate glucosides biosynthesis IV

Identifier: PWY-6762
Pathway class: Salicylate Glycosylation
References: PMID 20177744, 18248508, 15871031, 19449088, 12228500

Summary:
Supporting evidence for this pathway in Arabidopsis thaliana col: Enzyme(s) that catalyzes one or more of the key reactions in this pathway were predicted in Arabidopsis thaliana col. Summary from MetaCyc: General Background Salicylic acid (salicylate; SA) is an aromatic compound commonly found throughout the plant kingdom that is also found in some bacteria. In plants salicylate affects numerous biological and physiological processes, including plant defense (via the systematic acquired resistance system [PMID 15283665, 12873532]), allelopathy, flowering, and stomatal movement. Given its important signaling role, plants often chemically modify salicylate by attaching glycosyl, methyl, or other groups to salicylate to alters its activity, volatility, or other properties. In particular, salicylate 2-O-β-D-glucoside (SAG) is believed to be more water-soluble than salicylate, thus enabling it enter the vacuole more easily via an ABC transporter or a H+-antiporter [PMID 15032822, 15871031]. This process may serve to prevent plants from being over-exposed to active SA and/or may enable the storage of this important signaling compound [PMID 18248508]. Notably, in some species, enzymes that perform this glucosylation are up-regulated as levels of salicylate rise. About This Pathway A number of plant species have been shown to catalyze the formation of salicylate 2-O-β-D-glucoside (SAG), such as (tobacco)" [PMID 15871031], Populus (poplar) species and hybrids, [PMID 20177744, 17599371], Brassica napus [PMID 19449088], and Oryza sativa (rice) [PMID 12228500]. SAG may be further modified to produce additional salicylate glucosides that differ between species. For example, 2,5-dihydroxybenzoate 2-O-β-D-glucoside is made by Arabidopsis thaliana (see salicylate glucosides biosynthesis I) [PMID 18248508].
